Importance of RhoGTPases in formation, characteristics, and functions of invadosomes
Importance of RhoGTPases in formation, characteristics, and functions of invadosomes. Pirjo Spuul, et al. Small GTPases. 2014;5:e28713. PMC4114929, F3

Figure 3. Cdc42, Rac, RhoA and their effector pathways in invadosome formation. In most cases, Cdc42, Rac and Rho participate in the construction of invadosomes. Cooperative and antagonist crosstalks exist between the pathways and at various levels. The contribution of each pathway to the formation of the structure depends on the cell type considered. Signaling elements in orange have so far been described at invadopodia only.

Text mining of the figure suggests these Homo sapiens genes: CDC42, RHOA, RHOC, VASP
